EC 3.3.1.2: S-adenosyl-L-methionine hydrolase (L-homoserine-forming) (BRENDA)
Reaction: S-adenosyl-L-methionine + H2O = L-homoserine + S-methyl-5'-thioadenosine
Class: S-adenosyl-L-methionine hydrolase (L-homoserine-forming)